Drug: Reboxetine mesylate (USAN)
KEGG drug D02573
Also called: Reboxetine mesilate; Vestra (TN)

Properties:
Formula: C19H23NO3. CH4SO3
Exact mass: 409.1559
Mol weight: 409.50

Efficacy:
Antidepressant, Selective noradrenaline reuptake inhibitor (NRI)

Targets:
SLC6A2 (NAT1)

Pathways of the targets:
Synaptic vesicle cycle (hsa04721)

Interactions:
Drug interaction

Class:
Neuropsychiatric agent
DG03085  Selective norepinephrine reuptake inhibitor (NRI)

Classification:
Anatomical Therapeutic Chemical (ATC) classification > N NERVOUS SYSTEM > N06 PSYCHOANALEPTICS > N06A ANTIDEPRESSANTS > N06AX Other antidepressants > N06AX18 Reboxetine
Drug groups > Neuropsychiatric agent > DG03085  Selective norepinephrine reuptake inhibitor (NRI) > DG00961  Reboxetine
Target-based classification of drugs > Transporters > Solute carrier family > SLC6 > SLC6A2 (NAT1)

Comment:
ATC code: N06AX18
Chemical structure group: DG00961

Cross-references:
CAS: 98769-84-7
PubChem: 17396744
LigandBox: D02573
